Text mining of the figure suggests these Homo sapiens genes: PLA2G3, PLA2G4A, PLA2G2C, PLA2G4D, PLA2G12B, PLA2G12A, PLA2G7, PLA2G1B, PLA2G2A, PLA2G4C, PLA2G2F, PLA2G2E, PLA2G10, PLA2G5, PLA2G6, PLA2G2D

Caption: a, WKM from Tg(β-actin:GFP) donors were dissected, dissociated as single cell suspension, and incubated with chemicals at room temperature for 4 hrs in a round-bottom 96-well plate. Meanwhile, WKM were dissected from RedGlo® zebrafish, counted and kept on ice. After the drug treatment, chemicals were washed off and cells were resuspended in 0.9 X DPBS + 5% FBS. 20,000 treated green WKM and 80,000 untreated red WKM were co-injected retro-orbitally into sublethally irradiated capser zebrafish (n=10 per chemical). For every independent screening day, negative control (DMSO) and positive control (10 μM dmPGE2) were used for normalization and quality assurance. The engraftment was measured at 4 wpt (weeks post transplant) by fluorescence imaging and ImageJ quantification as described in . b, EET metabolic pathway: arachidonic acid is released by PLA2 (phospholipase A2) from the membrane lipid bilayer. EETs (epoxyeicosatrienoic acids) are synthesized directly from arachidonic acid by the cytochrome P450 family of epoxygenases, especially 2C and 2J in human, and get degraded by soluble epoxide hydrolase (sEH), generating DiHET (dihydroxyeicosatrienoic acids). Four isomers of EET exist in vivo: 5,6-, 8,9-, 11,12- and 14,15-EET.
Paper: Epoxyeicosatrienoic Acids Enhance Embryonic Haematopoiesis and Adult Marrow Engraftment. Pulin Li, et al. Nature. 2015 Jul 23;523(7561):468-471. PMC4754787, Extended Data Figure 1
Pathway figure: Epoxyeicosatrienoic Acids Enhance Embryonic Haematopoiesis and Adult Marrow Engraftment
